One subsystem of Oliveira2022 - GSM Model of the Xylella fastidiosa’s_iMS508 (BioModels MODEL2205020002), a genome-scale metabolic model of Xylella fastidiosa: 25 reactions and 23 genes.

1. Chitobiose+H2O=>2N-Acetyl-D-glucosamine, EC 3.2.1.52
   Chitobiose + H2O -> 2 N-Acetyl-D-glucosamine  (periplasmic)
   Genes: B9J09_RS10265
   KEGG R00022

2. UDP-N-acetyl-D-mannosamine+2NAD++H2O=>UDP-N-acetyl-D-mannosaminouronate+2NADH+2H+, EC 1.1.1.336
   UDP-N-acetyl-D-mannosamine + 2 NAD+ + H2O -> UDP-N-acetyl-D-mannosaminouronate + 2 NADH + 2 H+  (cytoplasmic)
   Genes: B9J09_RS08805
   KEGG R03317

3. alpha-D-Glucosamine1-phosphate<=>D-Glucosamine6-phosphate, EC 5.4.2.10
   alpha-D-Glucosamine 1-phosphate <-> D-Glucosamine 6-phosphate  (cytoplasmic)
   Genes: glmM [B9J09_RS07490]
   KEGG R02060

4. D-Glucosamine6-phosphate+H2O=>D-Fructose6-phosphate+Ammonia, EC 3.5.99.6
   D-Glucosamine 6-phosphate + H2O -> Ammonia + D-Fructose 6-phosphate  (cytoplasmic)
   KEGG R00765

5. L-Glutamine+D-Fructose6-phosphate=>L-Glutamate+D-Glucosamine6-phosphate, EC 2.6.1.16
   L-Glutamine + D-Fructose 6-phosphate -> D-Glucosamine 6-phosphate + L-Glutamate  (cytoplasmic)
   Genes: glmS [B9J09_RS00600] or B9J09_RS07505
   KEGG R00768

6. ATP+D-Mannose=>ADP+D-Mannose6-phosphate, EC 2.7.1.7, 2.7.1.1, 2.7.1.4
   D-Mannose + ATP -> ADP + D-Mannose 6-phosphate  (cytoplasmic)
   Genes: B9J09_RS06775
   KEGG R01326

7. D-Mannose6-phosphate<=>D-Mannose1-phosphate, EC 5.4.2.8
   D-Mannose 6-phosphate <-> D-Mannose 1-phosphate  (cytoplasmic)
   Genes: B9J09_RS01170 or B9J09_RS00650
   KEGG R01818

8. GTP+D-Mannose1-phosphate<=>Diphosphate+GDP-mannose, EC 2.7.7.13
   D-Mannose 1-phosphate + GTP <-> GDP-mannose + Diphosphate  (cytoplasmic)
   Genes: B9J09_RS01165
   KEGG R00885

9. GDP-mannose=>GDP-4-dehydro-6-deoxy-D-mannose+H2O, EC 4.2.1.47
   GDP-mannose -> GDP-4-dehydro-6-deoxy-D-mannose + H2O  (cytoplasmic)
   Genes: gmd [B9J09_RS02400]
   KEGG R00888

10. GDP-4-dehydro-6-deoxy-D-mannose+NADPH+H+=>GDP-6-deoxy-D-talose+NADP+, EC 1.1.1.187, 1.1.1.135
   NADPH + GDP-4-dehydro-6-deoxy-D-mannose + H+ -> GDP-6-deoxy-D-talose + NADP+  (cytoplasmic)
   Genes: B9J09_RS02405
   KEGG R03398

11. GDP-4-dehydro-6-deoxy-D-mannose+NADH+H+=>GDP-6-deoxy-D-talose+NAD+, EC 1.1.1.187, 1.1.1.135
   GDP-4-dehydro-6-deoxy-D-mannose + NADH + H+ -> GDP-6-deoxy-D-talose + NAD+  (cytoplasmic)
   Genes: B9J09_RS02405
   KEGG R03396

12. N-Acetyl-D-glucosamine6-phosphate+H2O=>D-Glucosamine6-phosphate+Acetate, EC 3.5.1.25
   N-Acetyl-D-glucosamine 6-phosphate + H2O -> Acetate + D-Glucosamine 6-phosphate  (cytoplasmic)
   Genes: B9J09_RS07500
   KEGG R02059

13. ATP+D-Glucosamine=>ADP+D-Glucosamine6-phosphate, EC 2.7.1.1, 2.7.1.2, 2.7.1.8
   D-Glucosamine + ATP -> ADP + D-Glucosamine 6-phosphate  (cytoplasmic)
   Genes: B9J09_RS09330
   KEGG R01961

14. Acetyl-CoA+alpha-D-Glucosamine1-phosphate=>CoA+N-Acetyl-alpha-D-glucosamine1-phosphate, EC 2.3.1.157
   alpha-D-Glucosamine 1-phosphate + Acetyl-CoA -> CoA + N-Acetyl-alpha-D-glucosamine 1-phosphate  (cytoplasmic)
   Genes: glmU [B9J09_RS09020]
   KEGG R05332

15. UTP+N-Acetyl-alpha-D-glucosamine1-phosphate<=>Diphosphate+UDP-N-acetyl-alpha-D-glucosamine, EC 2.7.7.23
   UTP + N-Acetyl-alpha-D-glucosamine 1-phosphate <-> Diphosphate + UDP-N-acetyl-alpha-D-glucosamine  (cytoplasmic)
   Genes: glmU [B9J09_RS09020]
   KEGG R00416

16. Phosphoenolpyruvate+UDP-N-acetyl-alpha-D-glucosamine=>UDP-N-acetyl-3-(1-carboxyvinyl)-D-glucosamine+Orthophosphate, EC 2.5.1.7
   Phosphoenolpyruvate + UDP-N-acetyl-alpha-D-glucosamine -> Orthophosphate + UDP-N-acetyl-3-(1-carboxyvinyl)-D-glucosamine  (cytoplasmic)
   Genes: murA [B9J09_RS07720]
   KEGG R00660

17. UDP-N-acetyl-3-(1-carboxyvinyl)-D-glucosamine+NADPH+H+=>UDP-N-acetylmuramate+NADP+, EC 1.3.1.98
   NADPH + UDP-N-acetyl-3-(1-carboxyvinyl)-D-glucosamine + H+ -> NADP+ + UDP-N-acetylmuramate  (cytoplasmic)
   Genes: B9J09_RS10980
   KEGG R03192

18. N-Acetylmuramicacidalpha-1-phosphate+UTP<=>UDP-N-acetylmuramate+Diphosphate, EC 2.7.7.99
   N-Acetylmuramic acid alpha-1-phosphate + UTP <-> Diphosphate + UDP-N-acetylmuramate  (cytoplasmic)
   Genes: B9J09_RS02325
   KEGG R11025

19. UDP-N-acetyl-3-(1-carboxyvinyl)-D-glucosamine+NADH+H+=>UDP-N-acetylmuramate+NAD+, EC 1.3.1.98
   NADH + UDP-N-acetyl-3-(1-carboxyvinyl)-D-glucosamine + H+ -> NAD+ + UDP-N-acetylmuramate  (cytoplasmic)
   Genes: B9J09_RS10980
   KEGG R03191

20. Chitobiose+H2O=>2N-Acetyl-D-glucosamine, EC 3.2.1.52
   H2O + Chitobiose -> 2 N-Acetyl-D-glucosamine  (cytoplasmic)
   Genes: B9J09_RS03240
   KEGG R00022

21. Chitin+H2O=>2Chitobiose, EC 3.2.1.14
   Chitin + H2O -> 2 Chitobiose  (extracellular)
   Genes: B9J09_RS10260
   KEGG R02334

22. UTP+D-Glucose1-phosphate<=>Diphosphate+UDP-glucose, EC 2.7.7.64, 2.7.7.9
   D-Glucose 1-phosphate + UTP <-> Diphosphate + UDP-glucose  (cytoplasmic)
   Genes: B9J09_RS02900
   KEGG R00289

23. UDP-glucose+H2O+2NAD+<=>UDP-glucuronate+2NADH+2H+, EC 1.1.1.22
   2 NAD+ + H2O + UDP-glucose <-> UDP-glucuronate + 2 NADH + 2 H+  (cytoplasmic)
   Genes: B9J09_RS06795
   KEGG R00286

24. UDP-glucuronate=>UDP-D-xylose+CO2, EC 4.1.1.35
   UDP-glucuronate -> CO2 + UDP-D-xylose  (cytoplasmic)
   Genes: B9J09_RS02410
   KEGG R01384

25. N-Acetylmuramate+ATP<=>N-Acetylmuramicacidalpha-1-phosphate+ADP, EC 2.7.1.221
   ATP + N-Acetylmuramate <-> N-Acetylmuramic acid alpha-1-phosphate + ADP  (cytoplasmic)
   Genes: B9J09_RS02330
   KEGG R11024

Subsystem: Amino sugar and nucleotide sugar metabolism